A compound

[Properties]
  Formula: C4H6N2O3R2

[Reactions]
  ATP + L-Amino acid + L-Amino acid <=> ADP + Orthophosphate + this compound (R07642)

This compound is L-Aminoacyl-L-amino acid.
KEGG compound C16116

[Comment]
  Generic compound in reaction hierarchy

[Cross-references]
  PubChem:
